# High-throughput cluster 39
Organism: Saccharomyces cerevisiae S288C
Source: YHTP2008, clusters from affinity purification and mass spectrometry

Subunits:
1. CDC28
2. CKS1
3. CLB3
4. CLB4
5. CLN1
6. CLN2
7. SIC1
8. SRL3

Related known complex: Cdc28p complexes